Hair follicle development: cytodifferentiation - stage 3 of 3
Organism: Homo sapiens. WikiPathways WP2840.
Classified as: hair follicle cell; regulatory pathway; signaling pathway pertinent to development

The hair follicle (HF) is the biological unit responsible for producing a single hair shaft. The follicles are arranged with concentric epithelial progenitor layers surrounding the dermal core, which is the dermal papilla (DP). Classically, the development of the follicle itself can be divided into three stages: Induction, Organogenesis and Cytodifferentiation.

Hair follicle cytodifferentiation is the third main step in hair follicle development and leads to the formation of the bulbous peg. Source: Notch signaling and the developing hair follicle, by Geneviève Aubin-Houzelstein.

Interactions:
- [Induction] leads to [Organogenesis]
- [Organogenesis] leads to [Cytodifferentiation]
- ADAM17 leads to GATA3
- GATA3 leads to Hair follicle differentiation
- SOX2 leads to SOSTDC1
- SOX2 inhibits BMP6
- SOSTDC1 inhibits [BMP pathway]
- [BMP pathway] leads to MSX2
- MSX2 leads to KRTs
- MSX2 leads to FOXN1
- MSX2 leads to LEF1
- MSX2 leads to NOTCH1
- KRTs leads to Hair follicle shape (dashed line)
- FOXN1 leads to Hair shaft pigmentation
- FOXN1 leads to KRTs
- FOXN1 leads to DSC2
- FOXN1 inhibits DSG4
- FOXN1 leads to NOTCH1
- DSC2 leads to Hair follicle shape
- DSG4 leads to Hair follicle shape
- NOTCH1 leads to [Notch pathway]
- [Notch pathway] stimulates [Wnt pathway] (PMID 24942883)
- [Notch pathway] inhibits [Wnt pathway] (PMID 24942883)
- [Notch pathway] leads to DSG4
- [Notch pathway] leads to WNT5A
- [Notch pathway] inhibits TP63
- [Notch pathway] leads to Hair follicle differentiation
- [Wnt pathway] inhibits [Notch pathway] (PMID 24942883)
- [Wnt pathway] stimulates [Notch pathway] (PMID 24942883)
- WNT5A binds Wnt5a (dashed line)
- TP63 inhibits Hair follicle differentiation
- LEF1 binds LEF1 (dashed line)
- LEF1 inhibits DSG4
- BMP6 binds Bmp6 (dashed line)
- [Wnt pathway] leads to B-catenin (CTNNB1)
- B-catenin (CTNNB1) leads to ADAMTS20
- B-catenin (CTNNB1) leads to KITLG
- ADAMTS20 leads to Hair shaft pigmentation
- KITLG binds [SCF/c-kit signaling] (dashed line)
- KITLG leads to Hair shaft pigmentation
- [SCF/c-kit signaling] leads to Hair shaft pigmentation
- BMPR1A leads to MSX1
- BMPR1A leads to Smad1
- BMPR1A leads to Smad4
- MSX1 leads to Hair follicle differentiation
- Smad1 leads to DLX3
- DLX3 leads to GATA3
- DLX3 leads to Hair follicle differentiation
- DLX3 leads to HOXC13 (DLX3) ((1) "Here, we demonstrate that Hoxc13 is a target of Dlx3 in the transcriptional control of hair shaft development")
- HOXC13 (DLX3) leads to Hair follicle differentiation
- HOXC13 (DLX3) leads to FOXQ1
- HOXC13 (DLX3) leads to KRTs
- HOXC13 (DLX3) leads to FOXN1
- HOXC13 (DLX3) inhibits DSG4
- FOXQ1 leads to Hair follicle differentiation
- Smad4 leads to DLX3
- Smad4 leads to DSG4
- [Notch pathway] leads to RBPJ
- RBPJ leads to Hair shaft pigmentation
- TP63 leads to PERP
- TP63 leads to GJB6
- PERP leads to Hair follicle shape
- GJB6 leads to Hair follicle shape
- [Shh pathway] leads to Gli2
- Gli2 leads to FOXE1
- FOXE1 leads to Hair follicle shape
- IGF (IGF1) leads to EGR2
- EGR2 leads to Hair follicle shape
- GSDMA leads to MSX2
- FGF leads to EGR2
- IGFBP5 leads to Hair follicle shape
- B-catenin (CTNNB1) leads to FOXN1
- HR inhibits DLX3
- HR leads to WIF1
- HR inhibits MSX2
- HR inhibits SFRP1
- HR leads to CASP14
- HR leads to DKK1
- WIF1 inhibits [Wnt pathway]
- SFRP1 inhibits [Wnt pathway]
- DKK1 inhibits [Wnt pathway]
- TGFB (TGFB1) leads to RUNX3
- RUNX3 leads to Hair follicle shape
- HOXC12 leads to DSG4
- JUN inhibits CASP14
- (FOS, NR3C1, KRTAP8-1, KRTAP15 (KRTAP15-1), KRTAP3-3, KRTAP6-1, KRTAP2-4, FOSB) leads to Hair follicle shape
- [Eda pathway] leads to Nf-kappaB (NFKB1)
- Nf-kappaB (NFKB1) leads to CASP14
- NR3C1 inhibits FOS
- NR3C1 leads to KRTAP2-4
- NR3C1 is converted to KRTAP3-3
- NR3C1 leads to KRTAP6-1
- NR3C1 leads to KRTAP8-1
- NR3C1 inhibits FOSB
- NR3C1 leads to KRTAP15 (KRTAP15-1)
- FOS leads to CASP14
- SPINK6 inhibits KLK7
- SPINK6 inhibits (KLK6, KLK4, KLK13, KLK14)
- SPINK6 inhibits KLK5
- KLK7 inhibits Hair follicle shape
- (KLK6, KLK4, KLK13, KLK14) inhibits Hair follicle shape (dashed line)
- KLK5 leads to KLK7
- KLK5 inhibits DSG1
- KLK5 leads to ELANE
- DSG1 leads to Hair follicle shape
- ELANE inhibits Hair follicle shape
- SPINK5 inhibits KLK7
- SPINK5 inhibits KLK5
- GPRC5D inhibits NFKB1
- NFKB1 binds Nf-kappaB (NFKB1) (dashed line)
- ADAM17 inhibits LEF1
- ADAM17 leads to LHX2
- ADAM17 leads to Stem cell compartment
- LHX2 inhibits LGR5
- LHX2 leads to SOX9
- LGR5 leads to [Wnt pathway]
- SOX9 leads to Hair follicle differentiation
- SOX9 leads to Stem cell compartment
- Stem cell compartment leads to (TP63, CUX1, TCF3)
- Stem cell compartment leads to CD200
- Stem cell compartment leads to KRT19
- Stem cell compartment leads to DKK3
- Stem cell compartment leads to KRT15
- Stem cell compartment leads to NFATC1
- Stem cell compartment leads to BCL11B
- Stem cell compartment leads to TCF4
- CUX1 inhibits Hair follicle differentiation
- Noggin (GTPBP4) inhibits [BMP pathway]
- [BMP pathway] leads to Hair follicle differentiation
- [BMP pathway] inhibits Stem cell compartment
- TCF3 inhibits Hair follicle differentiation (w/o Wnt activity)
- [Shh Pathway] leads to SOX9

Also drawn, without a connecting line: ADAM17; HOXC13 (DLX3); FOXN1; DSG4; HR; MSX2; CASP14; KLK4; KLK6; KLK13; KLK5; KLK14; Interferon gamma (IFNG)

Genes and proteins (88): S100A4, DKK3, KRT15, LGR5, JUN, NFKB1, KITLG, KLK6, FOS, LHX2, WIF1, DSC2, SFRP1, GJB6, PERP, NR3C1, IGF1, SOX2, PROM1, ZBTB16, NFATC1, GSDMA, CD200, RUNX3, DSG1, GTPBP4, BMP6, SPINK5, SOSTDC1, RBPJ, CTNNB1, ELANE, TP63, SMAD1, CUX1, SOX9, FOXE1, TCF3, FOXQ1, NOTCH1, IGFBP5, GLI2, GATA3, DKK1, SMAD4, DSG4, HOXC12, MSX1, CD34, BCL11B, LRIG1, PHLDA1, FST, NOTCH2, SPINK6, GPRC5D, KLK4, KLK13, KLK14, KRTAP8-1, KRTAP15-1, KRTAP3-3, KRTAP6-1, KRTAP2-4, FOSB, ADAMTS20, LEF1, BMPR1A, WNT5A, KRT19, DKK4, EGFR, CCN2, FZD1, GAS1, BMP4, TGFB1, IFNG, EGR2, ADAM17, DLX3, FOXN1, MSX2, HR, CASP14, KLK5, KLK7, TCF4

Linked pathways: BMP pathway; Wnt pathway; Shh Pathway; Notch pathway; SCF/c-kit signaling; Eda pathway; Shh pathway; Organogenesis; Induction; Cytodifferentiation
Diagram labels: Hair follicle development pathway
Notes on components:
- ZBRB16 (ZBTB16): Name of GeneProduct (ZFP145) is only know for Rattus norv.; found ortholog through Ensemble (1-to-1 mapping, name is ZBRB16 for Homo sap. )
- KRTs: (1) Hoxc13 directly regulates expression of the hair keratin genes such as K32, K35 and K37, and of the transcription factor Foxq1
- HOXC12: (1, 2, 3 & 4) mx, cuticle, cx and md
- HOXC12: (1) As embryonic hf morphogenesis reaches completion (P9), expression of the Hoxc13 is detected in the hair-shaft forming compartments of the matrix, cuticle, cortex and medulla.
- HOXC12: (1) Hoxc13 directly regulates expression of the hair keratin genes such as K32, K35 and K37, and of the transcription factor Foxq1.
- HOXC13 (DLX3): (1, 2, 3 & 4) mx, cuticle, cx and md
- HOXC13 (DLX3): (1) As embryonic hf morphogenesis reaches completion (P9), expression of the Hoxc13 is detected in the hair-shaft forming compartments of the matrix, cuticle, cortex and medulla.
- HOXC13 (DLX3): (1) Hoxc13 directly regulates expression of the hair keratin genes such as K32, K35 and K37, and of the transcription factor Foxq1.
References:
- Clavel C et al. (2012) Sox2 in the dermal papilla niche controls hair growth by fine-tuning BMP signaling in differentiating hair shaft progenitors. Dev Cell. PMID 23153495
- Aubin-Houzelstein G (2012) Notch signaling and the developing hair follicle. Adv Exp Med Biol. PMID 22399345
- Fantauzzo KA et al. (2012) Trps1 and its target gene Sox9 regulate epithelial proliferation in the developing hair follicle and are associated with hypertrichosis. PLoS Genet. PMID 23133399
- Collu GM et al. (2014) Wnt-Notch signalling crosstalk in development and disease. Cell Mol Life Sci. PMID 24942883